1 reaction in ModelSEED biochemistry, ordered through shared intermediates.

1. rxn25517 | RXN-9357.c | H2O + NH3 + Ubiquinone-9 => CO2 + 7 H+ + rhodoquinone-9

The MetaCyc pathway above is rhodoquinone-9 biosynthesis.
Classes: Rhodoquinone Biosynthesis; Quinol and Quinone Biosynthesis; Cofactor, Prosthetic Group, Electron Carrier, and Vitamin Biosynthesis